A compound

Properties:
- Formula: C21H20O11
- Exact mass: 448.1006
- Mol weight: 448.3769

Classification:
- Lipids > PK  Polyketides > PK12 Flavonoids > PK1211 Flavones and Flavonols
- Glycosides > O-glycosides > Flavonoid glycosides > Flavanones

The compound described above: Plantaginin
KEGG compound C17056
Also called: Scutellarein 7beta-D-glucopyranoside

Cross-references:
- PubChem: 96023534
- ChEBI: 80895
- LIPIDMAPS: LMPK12111109
- KNApSAcK: C00004220
- NIKKAJI: J510.510B
